Pathway figure: IRAP regulates TCR ζ chain trafficking and signaling
Paper: The Role of Insulin Regulated Aminopeptidase in Endocytic Trafficking and Receptor Signaling in Immune Cells. Delphyne Descamps, et al. Front Mol Biosci. 2020;7:583556. PMC7606930, F5
Possible Homo sapiens genes, matched automatically to the figure's text: TRA, TRB, TRD, TRG, ERAP2

Caption: IRAP regulates TCR ζ chain trafficking and signaling. The full TCR comprises the clonotypic αβ chains, the γε and δε heterodimers and a ζζ homodimer. (1) While the αβ, γε and δε heterodimers assemble in the ER and are transported via the Golgi stacks to the plasma membrane, the majority of the ζζ homodimer is stored in IRAP intracellular vesicles. (2) In basal conditions, the ζ chain recycles between plasma membrane and the intracellular pool by a recycling pathway involving the clathrin adaptor AP2, the DnM2 and IRAP. Inhibition of this recycling pathway by AP2, DnM2 or IRAP depletion increases the levels of ζ chain at plasma membrane. (3) Under T cell activation, the ζζ homodimer is internalized in IRAP vesicles, from where it is able to trigger signaling cascades, as demonstrated by its interaction with several signalosome components, such as ZAP-70, Lck and LAT. AP2, adaptor protein-2; DnM2, dynamin-2; ER, endoplasmic reticulum; IRAP, insulin-regulated aminopeptidase; LAP, linker for activation of T cells; TCR, T cell receptor.
